Type: synthetic organic

Targets:
- D1 receptor [DRD1] (agonist, partial agonist; pKi 5.7; human; PMID 1826762)
- D5 receptor [DRD5] (agonist, full agonist; pKi 6.1; human; PMID 1826762)

Ligand: (-)-SKF-82526